N-(3-(4-chlorophenyl)-2-(3-cyanophenyl)-1-methylpropyl)-2-methyl-2-((5-(trifluoromethyl)pyridin-2-yl)oxy)propanamide
Homo sapiens, Comparative Toxicogenomics Database, MeSH C521311

Interactions in context:
- N-(3-(4-chlorophenyl)-2-(3-cyanophenyl)-1-methylpropyl)-2-methyl-2-((5-(trifluoromethyl)pyridin-2-yl)oxy)propanamide binds to and results in decreased activity of CNR1 protein (PMID 17327489)
